SLC12A2 (Homo sapiens): relations recorded in Comparative Toxicogenomics Database
Pathway Commons computed the links between genes from records about chemicals. Many just mean that two genes share a chemical or a treatment in the cited papers.

SLC12A2 has its expression controlled by NOG [PMID 27188386].
SLC12A2 is affected by 17beta-estradiol [PMID 15159206, 15677881, 15757668, 19619570, 34808222, 37657410]; 2,3,7,8-tetrachlorodibenzodioxine [PMID 19619570]; CGP 52608 [PMID 28238834]; Enterolactone [PMID 19167446]; FR900359 [PMID 37730182]; N(alpha)-methyl-L-tryptophan [PMID 31054353]; Nonylphenol [PMID 15159206]; Piretanide [PMID 29959396]; Selenium [PMID 19244175]; Vanadium [PMID 19000753]; Vitamin E [PMID 19244175]; Y-27632 [PMID 21474433]; aflatoxin B1 [PMID 21641981, 27153756]; all-trans-retinoic acid [PMID 33167477]; azosemide [PMID 15517342, 29959396]; benzo[a]pyrene [PMID 19770486, 22316170]; bumetanide [PMID 14630635, 16709721, 29959396]; butanal [PMID 26079696]; caffeine [PMID 35688186]; carbamazepine [PMID 25979313]; chenodeoxycholic acid [PMID 33819548]; cobalt dichloride [PMID 19320972]; copper(II) sulfate [PMID 19549813]; coumestrol [PMID 19167446]; cyclosporin A [PMID 27989131, 33819548].
SLC12A2 is affected by daidzein [PMID 15757668]; deoxycholic acid [PMID 33819548]; diethylstilbestrol [PMID 15159206]; dorsomorphin [PMID 27188386]; doxorubicin [PMID 29803840]; estriol [PMID 15159206]; estrone [PMID 15159206]; etacrynic acid [PMID 29959396]; ethyl methanesulfonate [PMID 23649840]; fasudil [PMID 21474433]; furosemide [PMID 23880158, 26318273, 29959396]; gallic acid [PMID 34408198]; genistein [PMID 15159206, 15757668]; glycitein [PMID 15757668]; glycochenodeoxycholic acid [PMID 33819548]; glycocholic acid [PMID 33819548]; glycodeoxycholic acid [PMID 33819548]; hydrogen peroxide [PMID 20044591]; ivermectin [PMID 32959892]; nickel atom [PMID 24768652, 25583101]; nickel dichloride [PMID 17312168]; paracetamol [PMID 17562736, 22230336, 25458485, 26690555, 33387578, 33819548]; quercetin [PMID 19251944, 21632981]; ribonucleotide; silicon dioxide [PMID 25895662].
SLC12A2 is affected by sunitinib [PMID 31533062]; thimerosal [PMID 27188386]; tienilic acid [PMID 29959396]; torasemide [PMID 29959396]; valproic acid [PMID 23179753, 26272509, 27188386, 28001369, 29154799].
SLC12A2 is in a complex with RORA.